Phospholipid metabolism in Fusobacterium nucleatum subsp. nucleatum (strain ATCC 25586 / DSM 15643 / BCRC 10681 / CIP 101130 / JCM 8532 / KCTC 2640 / LMG 13131 / VPI 4355)

Class: Lipid metabolism

Member: Phosphate acyltransferase, gene plsX (FN0147), UniProt Q8RGX8, EC 2.3.1.274
  a fatty acyl-[ACP] + phosphate = an acyl phosphate + holo-[ACP] [RHEA:42292]
  Location: Cytoplasm
  Function: Catalyzes the reversible formation of acyl-phosphate (acyl-PO(4)) from acyl-[acyl-carrier-protein] (acyl-ACP). This enzyme utilizes acyl-ACP as fatty acyl donor, but not acyl-CoA.
  Evidence for the pathway: by sequence model
Member: Glycerol-3-phosphate acyltransferase, gene plsY (FN0537), UniProt Q8RFY9, EC 2.3.1.275
  an acyl phosphate + sn-glycerol 3-phosphate = a 1-acyl-sn-glycero-3-phosphate + phosphate [RHEA:34075]
  Location: Cell inner membrane; Multi-pass membrane protein
  Function: Catalyzes the transfer of an acyl group from acyl-phosphate (acyl-PO(4)) to glycerol-3-phosphate (G3P) to form lysophosphatidic acid (LPA). This enzyme utilizes acyl-phosphate as fatty acyl donor, but not acyl-CoA or acyl-ACP.
  Evidence for the pathway: by sequence model
